Organism: Homo sapiens
EC: 1.14.13.225
Location: Cytoplasm; Cytoplasm; cytoskeleton
General function: Involved in monooxygenase activity
Specific function: Monooxygenase that promotes depolymerization of F-actin by mediating oxidation of specific methionine residues on actin. Acts by modifying actin subunits through the addition of oxygen to form methionine-sulfoxide, leading to promote actin filament severing and prevent repolymerization (By similarity). Involved in exocytic vesicles tethering and fusion: the monooxygenase activity is required for this process.
Domains: LIM (PF00412), FAD_binding_3 (PF01494), CH (PF00307)

## Reactions
[protein]-methionine + NADPH+Oxygen = [protein]-methionine-sulfoxide + NADP+Water (experimental data)

## Associated metabolites
FAD; NADPH; Oxygen; NADP; Water

## Gene Ontology
Biological process: exocytosis; actin filament depolymerization
Cellular component: cytoskeleton; cytoplasm
Function: monooxygenase activity; ion binding; cation binding; binding; catalytic activity; transition metal ion binding; zinc ion binding; oxidoreductase activity; metal ion binding
Molecular function: oxidoreductase activity, acting on paired donors, with incorporation or reduction of molecular oxygen, NADH or NADPH as one donor, and incorporation of one atom of oxygen; actin binding; FAD binding; zinc ion binding; metal ion binding
Process: oxidation reduction; metabolic process

## References
PMID 15489334, PMID 18669648, PMID 19690332, PMID 15302935, PMID 17081983, PMID 10591208, PMID 19413330, PMID 17974005, PMID 18220336, PMID 15461802, PMID 19007248, PMID 10718198, PMID 12110185, PMID 15694364

Protein: Protein-methionine sulfoxide oxidase MICAL3 (gene MICAL3, UniProt Q7RTP6, HMDBP08276, locus 22q11.21); also called Molecule interacting with CasL protein 3, MICAL-3